Curated chemical-gene interactions, Comparative Toxicogenomics Database
Organism: Homo sapiens

The compound results in decreased expression of mRNA:
- CKB, LDHA, NDUFS1 (PMID 27317026)

The compound results in increased expression of mRNA:
- ALDOC, PDK3 (PMID 27317026)

The compound results in increased activity of protein:
- CASP3 (PMID 27317026)

The compound affects the activity of protein:
- CASP9 (PMID 27317026)

Interactions in context:
- the compound binds to and results in increased activity of OPRM1 protein (PMID 17656655)

Effects on cell and tissue processes:
- the compound results in decreased ATP biosynthetic process, in Cell Line, Tumor (PMID 27317026)
- the compound results in increased cell death, in Cell Line, Tumor (PMID 27317026)
- the compound results in increased glucose import, in Cell Line, Tumor (PMID 27317026)

Compound: Tapentadol (MeSH D000077432)
